Pathway figure: Model showing the vasculogenesis pathway that restores the tumor vasculature after irradiation and the various inhibitors of this pathway that can improve the radiation response of the tumor
Paper: Inhibiting Vasculogenesis After Radiation: A New Paradigm to Improve Local Control by Radiotherapy. J. Martin Brown. Semin Radiat Oncol. ;23(4):281-287. PMC3768004, F5
Automatic matches of the figure's words to Homo sapiens gene names (unchecked): SETD2, ITGAM, CXCR4, CXCL12
